Candidate Homo sapiens genes, from OCR of the figure and alias matching: CP, POLI, POLE
Candidate Mus musculus genes, from OCR of the figure and alias matching: nt, Cp, Poli, Pole

Caption: Sequence elements and protein components involved in the formation of poly(A) tails. a The specificity and efficiency of cleavage and polyadenylation are determined by the binding of multi-protein complexes to specific elements at the 3′ end of the pre-mRNA. Most pre-mRNAs contain two core elements. The canonical polyadenylation signal AAUAAA (or less frequently AUUAAA) upstream of the cleavage site is recognized by the multimeric cleavage and polyadenylation specificity factor (CPSF) consisting of at least six subunits (CPSF 160, CPSF 100, CPSF 73, CPSF 30, hFip1, and WDR33). This RNA-protein interaction determines the site of cleavage 10–30 nt downstream, preferentially immediately 3′ of a CA dinucleotide. The second canonical sequence element is characterized by a high density of G/U or U residues which is located up to 30 nt downstream of the cleavage site. This downstream sequence element (DSE) is bound by the 64-kDa subunit of the hetero-trimeric cleavage stimulating factor (CSTF) that promotes the efficiency of 3′ end processing. Furthermore, multimers of a UGUA motif are localized at variable distances upstream of the cleavage site to recruit the heterodimeric cleavage factor CFIm [, ]. Finally, accessory sequences can function as upstream sequence elements (USE) [, , , , , , , , , , ] to facilitate 3′ end processing by recruiting canonical 3′ end factors directly [, ] or by serving as an additional anchor for the (canonical) 3′ end processing machinery [, ]. After assembly of the basal 3′ end processing machinery, the endonucleolytic cleavage reaction is catalyzed by CPSF-73, and the cleaved mRNA is polyadenylated by nuclear poly(A)-polymerase (PAP). The binding of PABPN1 to the poly(A) tail is unstable, and upon nuclear export, PABPN1 is replaced by the cytosolic poly(A) binding protein (PABPC), which interacts with the translation initiation factor eIF4G, stimulating translation and regulating mRNA stability. Of note, in addition to histone 3′ end processing that follows a different pathway [, ], other “non-canonical” mechanisms of 3′ end processing exist []. b Transcription initiation, elongation, and termination (circular arrow) are tightly coupled to mRNA processing steps such as capping, splicing, and 3′ end processing (inner circle). Appropriate 3′ end processing is functionally interconnected with transcription and mRNA capping and splicing and impacts on post-transcriptional mechanisms (mRNA release, export, abundance, and translation). Loss- or gain-of-function of 3′ end processing thus critically interferes with other gene expression steps (modified after []). c Co-transcriptional mRNA processing promotes packaging of the nascent RNA transcript (formation of an “inert” RNP particle) and thus to prevent the accumulation of co-transcriptional R-loops (lower panel), which can lead to DNA-double-strand breaks and chromosomal rearrangements. Disruption of co-transcriptional RNA-processing can thus lead to genomic instability (modified after [])
Paper: Processing and transcriptome expansion at the mRNA 3′ end in health and disease: finding the right end. Anton Ogorodnikov, et al. Pflugers Arch. 2016;468:993-1012. PMC4893057, F1
Pathway figure: Sequence elements and protein components involved in the formation of poly(A) tails
